MNXR97648: DGDP transport via ATP antiport

Reaction: ATP [side 1] + dGDP [side 2] = ATP [side 2] + dGDP [side 1]
Mass and charge balanced. Transport between compartments.
Compounds:
- ATP (MNXM3; chebi:30616), C10H12N5O13P3, charge -4, SMILES NC1=NC=NC2=C1N=CN2[C@@H]1O[C@H](COP(=O)([O-])OP(=O)([O-])OP(=O)([O-])[O-])[C@@H](O)[C@H]1O
- dGDP (MNXM436; chebi:58595), C10H12N5O10P2, charge -3, SMILES NC1=NC2=C(N=CN2[C@H]2C[C@H](O)[C@@H](COP(=O)([O-])OP(=O)([O-])[O-])O2)C(=O)N1

The same reaction in each source database:
- BiGG DNDPt32m (DGDP transport via ATP antiport): ATP C10H12N5O13P3 [cytosol] + DGDP C10H12N5O10P2 [mitochondrion] = DGDP C10H12N5O10P2 [cytosol] + ATP C10H12N5O13P3 [mitochondrion]
- VMH DNDPt32m: ATP [mitochondrion] + dGDP [cytosol] => ATP [cytosol] + dGDP [mitochondrion]
